# Losartan (PW124601)

Organism: Homo sapiens
Category: Metabolic

## Description
Losartan is metabolized to an aldehyde intermediate, E-3179, which is further metabolized to a carboxylic acid, E-3174, by cytochrome P450s like CYP2C9. Losartan can also be hydroxylated to an inactive metabolite, P1. Approximately 14% of losartan is metabolized to E-3174. Losartan can be metabolized by CYP3A4, CYP2C9, and CYP2C10. Losartan can also be glucuronidated by UGT1A1, UGT1A3, UGT1A10, UGT2B7, and UGT 2B17. (DrugBank)

## Proteins
Bile salt export pump (ABCB11, O95342); Solute carrier family 22 member 6 (SLC22A6, Q4U2R8); Solute carrier family 22 member 2 (SLC22A2, O15244); Cytochrome P450 2C9 (CYP2C9, P11712); Cytochrome P450 3A4 (CYP3A4, P08684); UDP-glucuronosyltransferase 1-1 (UGT1A1, P22309); UDP-glucuronosyltransferase 1-3 (UGT1A3, P35503); UDP-glucuronosyltransferase 1-10 (UGT1A10, Q9HAW8); UDP-glucuronosyltransferase 2B7 (UGT2B7, P16662); UDP-glucuronosyltransferase 2B17 (UGT2B17, O75795); Cytochrome P450 3A5 (CYP3A5, P20815)

## Compounds and other labels in the diagram
Losartan; Losartan carboxaldehyde; Losartan carboxylic acid; Losartan N2-glucuronide

## References
PMID 29126136